SPECC1L (sperm antigen with calponin homology and coiled-coil domains 1 like)
Homo sapiens, PhosphoSitePlus regulatory sites

Protein type: Cell cycle regulation
UniProt: Q69YQ0

Modified sites with a known effect (1):
- S1003 phosphorylation: EERKDPLsALAREYG | process: cytoskeletal reorganization | PMID 36634848
